BioModels BIOMD0000000704: Aguda1999 - G2 DNA damage checkpoint

Organism: Vertebrata
Publication: PMID 10500180
Annotated as: GO:0031572

Compartments: nucleus (size 1) NCIT:C13197

Species
- Cdc25_active: initial 1e-06; UniProt P30304 CDC25A; NCIT:C45329
- Cdc25Ps216_active: initial 0; UniProt P30304 CDC25A; NCIT:C45329
- Cdc25_inactive: initial 1e-06; UniProt P30304 CDC25A; NCIT:C118254
- Cdc25Ps216_inactive: initial 2e-05; UniProt P30304 CDC25A; NCIT:C118254
- Chk1P: initial 1e-06; UniProt O14757 CHEK1
- protein 14-3-3: symbol protein_14_3_3; initial 2; UniProt P31947 SFN
- Cdc25Ps216_14-3-3_inactive: symbol Cdc25Ps216_14_3_3_inactive; initial 0.03; UniProt P30304 CDC25A; GO:0032991; UniProt P31947 SFN; NCIT:C118254
- p53: initial 0; UniProt P04637 TP53
- p21: initial 0; UniProt P38936 CDKN1A
- MPF: initial 1e-08; UniProt P06493 CDK1; NCIT:C45329; UniProt P14635 CCNB1; GO:0032991
- p21/MPF: symbol p21_MPF; initial 0; UniProt P38936 CDKN1A; GO:0032991; UniProt P06493 CDK1; UniProt P14635 CCNB1
- preMPF: initial 1e-06; UniProt P14635 CCNB1; NCIT:C118254; UniProt P06493 CDK1; GO:0032991
- Wee1: initial 0.001; UniProt P30291 WEE1
- Chk1: initial 0.999999; UniProt O14757 CHEK1
- Rad3/ATM: symbol Rad3_ATM; initial 0; UniProt Q13535 ATR
- Wee1_phosphorylated: initial 0; UniProt P30291 WEE1
- Cdc25_active_total: initial 1e-06; fixed; UniProt P30304 CDC25A; NCIT:C45329

Reactions
1. R2 Cdc25 Phosphorylation: Cdc25_active => Cdc25Ps216_active
   modifier: Chk1P (raises the rate)
   rate = nucleus * function_for_R18(k2, Chk1P, Cdc25_active, k_ctak1)
   GO:0016310
2. R2- Cdc25 Dephosphorylation: Cdc25Ps216_active => Cdc25_active
   rate = nucleus * k2_0 * Cdc25Ps216_active
   GO:0016311
3. R7- Cdc25 inactivation: Cdc25_active => Cdc25_inactive
   rate = nucleus * k7_0 * Cdc25_active
   GO:0016311
4. R7 Cdc25 Activation: Cdc25_inactive => Cdc25_active
   modifier: MPF (raises the rate)
   rate = nucleus * function_for_R18(k7, MPF, Cdc25_inactive, k_Plk1)
   GO:0016310
5. R18 Cdc25Ps216 activation: Cdc25Ps216_inactive => Cdc25Ps216_active
   modifier: MPF (raises the rate)
   rate = nucleus * function_for_R18(k18, MPF, Cdc25Ps216_inactive, k_Plk1_0)
   GO:0016310
6. R18- Cdc25Ps216 inactivation: Cdc25Ps216_active => Cdc25Ps216_inactive
   rate = nucleus * k18_0 * Cdc25Ps216_active
   GO:0016311
7. R2_ Cdc25 Phosphorylation: Cdc25_inactive => Cdc25Ps216_inactive
   modifier: Chk1P (raises the rate)
   rate = nucleus * function_for_R18(k2_1, Chk1P, Cdc25_inactive, k_ctak1_0)
   GO:0016310
8. R3-_ Cdc25 protein 14-3-3 unbinding: Cdc25Ps216_14-3-3_inactive => protein 14-3-3 + Cdc25_inactive
   rate = nucleus * k_3 * Cdc25Ps216_14_3_3_inactive
9. R12 14-3-3 degradation: protein 14-3-3 => (nothing)
   rate = nucleus * k12 * protein_14_3_3
10. R13 14-3-3 synthesis: (nothing) => protein 14-3-3
   rate = nucleus * Constant_flux__irreversible(k13)
   NCIT:C61408
11. R6 14-3-3 synthesis mediated by p53: (nothing) => protein 14-3-3
   modifier: p53 (raises the rate)
   rate = nucleus * function_for_R20(p53, k6)
   NCIT:C61408
12. R3_  protein 14-3-3 Cdc25 binding: protein 14-3-3 + Cdc25Ps216_inactive => Cdc25Ps216_14-3-3_inactive
   rate = nucleus * k3 * protein_14_3_3 * Cdc25Ps216_inactive
   GO:0005515
13. R20 p21 synthesis mediated by p53: (nothing) => p21
   modifier: p53 (raises the rate)
   rate = nucleus * function_for_R20(p53, k20)
   NCIT:C61408
14. R21 p21 natural synthesis: (nothing) => p21
   rate = nucleus * Constant_flux__irreversible(k21)
   NCIT:C61408
15. R22 p21 degradation: p21 => (nothing)
   rate = nucleus * k22 * p21
16. R23 p21/MPF complex formation: p21 + MPF => p21/MPF
   rate = nucleus * k23 * p21 * MPF
   GO:0005515
17. R23- p21 MPF unbinding: p21/MPF => p21 + MPF
   rate = nucleus * k_23 * p21_MPF
18. R9 MPF activation: preMPF => MPF
   modifiers: Cdc25_active (raises the rate), Cdc25Ps216_active (raises the rate)
   rate = nucleus * function_for_R9(k9, Cdc25_active, Cdc25Ps216_active, preMPF, k9_0)
19. R9- MPF inactivation: MPF => preMPF
   modifier: Wee1 (raises the rate)
   rate = nucleus * Function_for_1_modifier_1_substrate(k9_1, MPF, Wee1)
20. R15 MPF degradation: MPF => (nothing)
   rate = nucleus * function_for_R15_MPF_degradation(k15, MPF)
21. R14 preMPF synthesis: (nothing) => preMPF
   modifier: p53 (lowers the rate)
   rate = nucleus * function_for_reaction_14(k14, k14_0, p53)
   NCIT:C61408
22. R1 Chk1 Phosphorylation: Chk1 => Chk1P
   modifier: Rad3/ATM (raises the rate)
   rate = nucleus * Function_for_1_modifier_1_substrate(k1, Chk1, Rad3_ATM)
   GO:0016310
23. R1- Chk1 Dephosphorylation: Chk1P => Chk1
   rate = nucleus * k1_0 * Chk1P
   GO:0016311
24. R4 Rad3/ATM natural synthesis: (nothing) => Rad3/ATM
   rate = nucleus * Constant_flux__irreversible(k4)
   NCIT:C61408
25. R5 Rad3/ATM degradation: Rad3/ATM => (nothing)
   rate = nucleus * k5 * Rad3_ATM
26. R10 p53 synthesis: (nothing) => p53
   rate = nucleus * Constant_flux__irreversible(k10)
   NCIT:C61408
27. R11 p53 degradation: p53 => (nothing)
   rate = nucleus * k11 * p53
28. R16 Wee1 synthesis: (nothing) => Wee1
   rate = nucleus * Constant_flux__irreversible(k16)
   NCIT:C61408
29. R8 Wee1 Phosphorylation: Wee1 => Wee1_phosphorylated
   modifier: MPF (raises the rate)
   rate = nucleus * function_for_R8(k8, MPF, Wee1, k8_0)
   GO:0016310
30. R8- Wee1 Dephosphorylation: Wee1_phosphorylated => Wee1
   rate = nucleus * k8_1 * Wee1_phosphorylated
   GO:0016311
31. R17 Wee1P degradation: Wee1_phosphorylated => (nothing)
   rate = nucleus * k17 * Wee1_phosphorylated
32. Rex Nuclear export of iCdc25Ps216_14–3–3: Cdc25Ps216_14-3-3_inactive => (nothing)
   rate = nucleus * kex * Cdc25Ps216_14_3_3_inactive
   GO:0051168
33. Rin nuclear import of iCdc25: (nothing) => Cdc25_inactive
   rate = nucleus * Constant_flux__irreversible(kin)
   GO:0051170

Rules and equations
- Cdc25_active_total = Cdc25_active + Cdc25Ps216_active

Functions
- Constant_flux__irreversible(v) = v
- Function_for_1_modifier_1_substrate(k, substrate, modifier) = k * substrate * modifier
- function_for_reaction_14(k14, k14_, p53) = k14 / (1 + k14_ * p53)
- function_for_R15_MPF_degradation(k15, MPF) = k15 * MPF * MPF
- function_for_R18(k18, MPF, iCdc25Ps216, k_Plk1_) = k18 * MPF * iCdc25Ps216 + k_Plk1_ * iCdc25Ps216
- function_for_R20(modifier, k) = k * modifier
- function_for_R9(k9, aCdc25, aCdc25Ps216, preMPF, k9_) = k9 * (aCdc25 + aCdc25Ps216) * preMPF + k9_ * preMPF
- function_for_R8(k8, MPF, Wee1, k8_) = k8 * MPF * Wee1 + k8_ * Wee1

Parameters
k1 = 1; k1_0 (k1-) = 10; k2 = 0.1; k2_0 (k2-) = 0.01; k2_1 (k2_) = 0.1; k_ctak1 = 0; k_ctak1_0 (k_ctak1_) = 0; k3 (k3_) = 100; k_3 (k-3_) = 0; k4 = 0; k5 = 1; k6 = 0.01
k7 = 1; k_Plk1 = 0; k7_0 (k7-) = 0.01; k8 = 0.1; k8_0 (k8_) = 0; k8_1 (k8-) = 0.01; k9 = 1; k9_0 (k9_) = 0; k9_1 (k9-) = 1; k10 = 0; k11 = 1; k12 = 0.1
k13 = 1; k14 = 0.0005; k14_0 (k14_) = 1; k15 = 0.01; k16 = 0.0002; k17 = 0.1; k18 = 1; k_Plk1_0 (k_Plk1_) = 0; k18_0 (k18-) = 0.01; k20 = 0.1; k21 = 0.01; k22 = 0.1
k23 = 0.1; k_23 (k-23) = 1; kex = 1; kin = 1e-05